EC 2.1.1.45: thymidylate synthase (BRENDA) (part 3 of 11)
Reaction: 5,10-methylenetetrahydrofolate + dUMP = dihydrofolate + dTMP
Function in Homo sapiens: physiological function (the enzyme is essential for the de novo synthesis of DNA) [Wang 2010]; in vitro, one human thymidylate synthase dimer binds to up to six human dihydrofolate reductase monomers, protein-protein docking process, overview. Existence of bound-state conformations of the human DHFR and TS proteins where a continuous positive surface potential region, connecting the TS and DHFR active sites, is formed [Wang 2016]; physiological function (the human thymidylate synthase and dihydrofolate reductase catalyse two consecutive reactions in the folate metabolism pathway and are very likely to bind in the same multi-enzyme complex in vivo, substrate channeling occurs between the human thymidylate synthase and dihydrofolate reductase, analysis by protein-protein docking, electrostatics calculations, and Brownian dynamics, overview. The non-covalently bound human thymidylate synthase and dihydrofolate reductase are capable of substrate channeling and the formation of the surface electrostatic highway. The substrate channeling efficiency between the two can be reasonably high and comparable to that of the bifunctional protozoan enzyme) [Wang 2016]; physiological function two insert regions in thymidylate synthase, the functions of which are unclear, are involved in the conformational transition between the active and inactive state. A cavity in the dimer interface could serve as an allosteric site to regulate the conformational switching between the active and inactive states [Chen 2017]; physiological function (human thymidylate synthase and dihydrofolate reductase form a strong complex in vitro and colocalize in human normal and colon cancer cell cytoplasm and nucleus. Treatment of cancer cells with methotrexate or 5-fluorouracil does not affect the distribution of either enzyme within the cells. 5-fluorouracil, but not methotrexate, lowers the presence of dihydrofolate reductase-thymidylate synthase complex in the nucleus by 2.5fold) [Antosiewicz 2017]
Expression in Homo sapiens: down-regulated (there is an approximately 2fold inverse relationship between thymidylate synthase expression and response to 5-fluoruracil) [Showalter 2008]; up-regulated (thymidylate synthase mRNA levels of large-cell lung carcinoma cells are comparable of those of squamous cell carcinoma cells, but significantly higher than those of adenocarcinoma cells) [Monica 2009]; down-regulated (thymidylate synthase antisense oligodeoxynucleotide (ODN) 491 decreases thymidylate protein levels in HeLa cells with a concomitant increase in sensitivity to thymidylate synthase-targeting chemotherapeutics. In MCF-7 cells, ODN491 treatment is less effective at reducing thymidylate synthase mRNA and does not reduce thymidylate synthase protein, nor does it enhance sensitivity to thymidylate synthase-targeting or other chemotherapeutics. Treatment with either ODN 83 or ODN 491 reduces 6-fluoro-dUMP binding in HeLa cells by 59% and 62%, respectively, compared with control) [Jason 2008]; down-regulated (decreased mRNA expression after treatment with sodium butyrate or suberoylanilide hydroxamic acid) [Leclerc 2010]
Localisation in Homo sapiens: cell nucleus [Leclerc 2010]; cytoplasm [Antosiewicz 2017]; nucleus [Antosiewicz 2017]
Source tissue in Homo sapiens: thymus [Blakeley 1963, Fridland 1971, Lockshin 1979, Banerjee 1982, So 1994]; liver [Danenberg 1977, Nakata 1987, Radparvar 1988, Balinska 1991, So 1994, Golos 2001]; blast cell (from patients with acute myelocytic leukemia) [Dolnick 1978, Banerjee 1982, Pattanakitsakul 1984]; blast cell [Lockshin 1979, Bisson 1981, So 1994]; colon (adenocarcinoma) [Radparvar 1988]; bone marrow [Fantz 2000, Kawate 2002, Pillai 2008]; LoVo cell [Giovannetti 2007]; Lovo-175X2 cell [Giovannetti 2007]; Lovo-92 cell (human colon carcinoma cell line) [Giovannetti 2007]; WiDr cell [Giovannetti 2007, Codacci-Pisanelli 2008]; WiDr cell (human colon carcinoma cell line) [Giovannetti 2007]; colorectal cancer cell (advanced colorectal cancer) [Clamp 2008]; gut [Pillai 2008]; intestine [Pillai 2008]; KB cell [Pillai 2008]; KB cell (folate receptor-positive human epidermoid KB cell) [Pillai 2008]; HEK-293 cell (additionally transfected with pLGC-hUgi and pLGCX plasmids) [Luo 2008]; GM00637 cell (normal human fibroblast cell line immortalized by SV40) [Waldman 2008]; NCI60 panel of 60 human tumor cell lines, the NCI-60 model is able to provide interesting information about the role of TYMS gene polymorphisms on TYMS mRNA expression and catalytic activity [Nief 2007]; HeLa cell [Jason 2007, Jason 2008]; colonic cancer cell [Curtin 2007]; Ma-1 cell (human NSCLC cell line) [Okabe 2008]; Ma-25 cell (human NSCLC cell line) [Okabe 2008]; Ma-45 cell (human NSCLC cell line) [Okabe 2008]; Ma-53 cell (human NSCLC cell line) [Okabe 2008]; MiaPaCa-2 cell (human NSCLC cell line) [Okabe 2008]; NCI-H460 cell (human NSCLC cell line) [Okabe 2008]; non-small cell lung cancer cell line [Okabe 2008]; HT-29 cell [Codacci-Pisanelli 2008, Jason 2008]; SW-948 cell [Codacci-Pisanelli 2008]; colorectal cancer cell [Giovannetti 2008]; Lovo-175X2 cell (colorectal cancer cell, mutated subline of Lovo-92 cell) [Giovannetti 2008]; Lovo-273X17 cell (colorectal cancer cell, mutated subline of Lovo-92 cell) [Giovannetti 2008]; Lovo-92 cell (wildtype p53 colorectal cancer cell) [Giovannetti 2008]; Lovo-li cell (colorectal cancer cell harboring a functionally inactive p53) [Giovannetti 2008]; SK-MEL-2 cell [Giudice 2007]; SK-MEL-28 cell (derived from primary malignant melanoma) [Giudice 2007]; CCRF-CEM cell [McGuire 2009, Leclerc 2010]; adenocarcinoma cell [Monica 2009]; large cell lung carcinoma cell [Monica 2009]; large-cell neuroendocrine carcinoma cell (highest thymidylate synthase expression) [Monica 2009]
Source tissue in Homo sapiens: squamous cell carcinoma cell [Monica 2009]; MCF-7 cell [Jason 2008, Amin 2019]; MDA-MB-231 cell [Jason 2008, Li 2018]; MSTO-211H cell [Jason 2008]; hematopoietic cell [Bielas 2009]; NALM-6 cell [Leclerc 2010]; ovary cancer cell line (epithelial ovarian cancer cell line resistant to cisplatin) [Cannazza 2014]; HCT-116 cell [Amin 2019, Antosiewicz 2017]; Hep-G2 cell [Amin 2019, Lu 2019]; A-549 cell [Li 2018, Lu 2019]; OVCAR-3 cell [Li 2018, Lu 2019]; SGC-7901 cell [Li 2018, Lu 2019]; fibroblast [Antosiewicz 2017]
Post-translational modification in Homo sapiens: phosphoprotein (phosphorylation of serine 124 in human thymidylate synthase lowers the catalytic activity of the enzyme. The phosphorylation changes the collective motions of the enzyme, consisting of the suppression of motions especially in the regions flanking the entrance to the active site) [Jarmula 2010]; phosphoprotein (phosphorylation of the wild type enzyme by casein kinase 2 is selective for the inactive conformation. dUMP inhibits phosphorylation of the wild type enzyme) [Luo 2011]
Variants in Homo sapiens: R163K (mutation results in destabilization of inactive conformation. Activity is about 33% higher than in wild-type. Crystallization data show that all subunits of the mutant are in the active conformation, while wild-type crystallizes as the inactive conformer. Structure reveals differences in the environment of catalytic residue Cys195) [Gibson 2008]; R163K (the activity of this mutant is 33% higher than that of wt hTS) [Gibson 2008]; construction of a cell line expressing the Ugi protein inhibitor of UNG family of uracil DNA glycosylases, which reduces cellular uracil DNA glycosylase activity by at least 45-fold. Genomic uracil levels are increased over 4fold following thymidylate synthase inhibition in the Ugi-expressing cells, but do not detectably increase in UNG proficient cells. No difference in toxicity between the UNG proficient and UNG-inhibited cells to folate or nucleotide-based inhibitors of thymidylate synthase. UNG proficient and UNG-inhibited cells arrest in early S-phase and resume replication progression during recovery from raltitrexed treatment almost identically [Luo 2008]; targeting of mRNA with antisense oligodeoxynucleotides, complementary to the translation start site, the coding region, and the 3' untranslated region. In response to treatment with translation start site-targeting antisense oligodeoxynucleotide 791, thymidylate synthase gene transcription in HeLa cells is increased by 70%. Increased thymidylate synthase gene transcription and nuclear thymidylate synthase RNA do not elevate levels of total cellular thymidylate synthase mRNA, but do increase thymidylate synthase protein activity by 35% and thymidylate synthase protein level by 150%. Increased thymidylate synthase protein activity and level do not alter proliferation rate or sensitivity to thymidylate synthase-targeting drugs [Jason 2007]; A17T/D116A/D254E (the mutant shows decreased sensitivity towards 5-fluorodeoxyuridine compared to the wild type enzyme) [Bielas 2009]; D254N (the mutant shows increased sensitivity towards 5-fluorodeoxyuridine compared to the wild type enzyme) [Bielas 2009]; G52S (the mutant shows increased sensitivity towards 5-fluorodeoxyuridine compared to the wild type enzyme) [Bielas 2009]; T51S (the mutant shows increased sensitivity towards 5-fluorodeoxyuridine compared to the wild type enzyme) [Bielas 2009]; T51S/G52S (the mutant shows increased sensitivity towards 5-fluorodeoxyuridine compared to the wild type enzyme) [Bielas 2009]
Variants in Homo sapiens: T51S/K82Q/K99E/N171S (the mutant shows increased sensitivity towards 5-fluorodeoxyuridine compared to the wild type enzyme) [Bielas 2009]; T53S/Y258F (the mutant shows sensitivity towards 5-fluorodeoxyuridine similar to the wild type enzyme) [Bielas 2009]; Y258F (the mutant shows decreased sensitivity towards 5-fluorodeoxyuridine compared to the wild type enzyme) [Bielas 2009]; A191K (the mutant enzyme displays a kcat value of 6fold lower than wild type) [Lovelace 2009]; L198P (the mutant enzyme displays a kcat value of 2fold lower than wild type) [Lovelace 2009]; M190E (the mutant enzyme displays a kcat value of 5.9fold lower than wild type) [Lovelace 2009]; M190K (the mutant has the value of kcat/Km smaller by a factor of about 7500 than the wild type, the crystal structure of this mutant is similar to that of the wild type with loop 181-197 in the inactive conformation, however, the direct vicinity of the mutation, residues 188-194 of this loop, assumes a different conformation with the positions of Calpha shifted up to 7.2 A, the mutant protein is trapped in an inactive state that does not equilibrate easily with the active conformer) [Lovelace 2009]; V3A (the mutant enzyme has an intracellular half-life of approximately 6 h after treatment with cycloheximide) [Huang 2010]; V3F (the mutant enzyme has an intracellular half-life of approximately 3.5 h after treatment with cycloheximide) [Huang 2010]; V3L (the mutant enzyme has an intracellular half-life of approximately 2.5 h after treatment with cycloheximide) [Huang 2010]; V3T (the mutant enzyme has an intracellular half-life of approximately 24 h after treatment with cycloheximide) [Huang 2010]; V3Y (the mutant enzyme has an intracellular half-life of approximately 2.5 h after treatment with cycloheximide) [Huang 2010]; E30W (the mutant shows 100times lower specific activity with respect to the wild type enzyme and is resistant to 5-fluoro-2'-deoxyuridine-5'-monophosphate (6fold higher inhibition constant than the wild type enzyme)) [Cardinale 2010]; A191K (the mutant exhibits about 25% of the catalytic activity of the wild type enzyme. The mutant exhibits nonhyperbolic behavior with respect to dUMP and inhibition of catalysis is reversed by substrate saturation) [Luo 2011]; M190K (the mutant exhibits less than1% of the catalytic activity of the wild type enzyme) [Luo 2011]; R163K (the mutant exhibits an increase in catalytic activity and shows significantly reduced phosphorylation compared to the wild type enzyme) [Luo 2011]
Variants in Homo sapiens: A191K inactive. Mutant has large areas of hydrophobic region exposed to solvent and exposes the hydrophobic beta-sheets in the dimer interface [Chen 2017]; M190K inactive. Mutant has large areas of hydrophobic region exposed to solvent and exposes the hydrophobic beta-sheets in the dimer interface [Chen 2017]; F59A (crucial dimer interface residue) [Tochowicz 2015]; K47A (mutation at dimer interface) [Tochowicz 2015]; L198A (crucial dimer interface residue) [Tochowicz 2015]; Y202A (crucial dimer interface residue, activity similar to wild-type) [Tochowicz 2015]
Subunits in Homo sapiens: dimer [Loeble 1972, Rode 1979, Bisson 1981, Pattanakitsakul 1984, Nakata 1987, So 1994, Hekmat-Nejad 1996, Spencer 1997, Wang 2016]; dimer (2 * 33000, SDS-PAGE) [Lockshin 1979]; dimer (2 * 35000, SDS-PAGE) [Phan 2000]; dimer (homodimer) [Kawate 2002]; dimer (X-ray diffraction) [Lovelace 2007]; dimer (asymmetric, X-ray diffraction) [Gibson 2008]; homodimer (x-ray crystallography) [Huang 2010]
Molecular weight in Homo sapiens: 33000 Da (2 * 33000, SDS-PAGE) [Lockshin 1979]; 66000 Da (gel filtration) [Lockshin 1979, So 1994]; 76000 Da [Banerjee 1982]; 35000 Da (2 * 35000, SDS-PAGE) [Phan 2000]; 72000 Da [Kawate 2002]; 75000 Da (dynamic light scattering) [Lovelace 2007]; 148000 Da (presence of inhibitor 1,3-propanediphosphonic acid, dynamic light scattering) [Lovelace 2007]
pH optimum in Homo sapiens: 7-8.1 [Lockshin 1979]
Thermal stability in Homo sapiens: 37 °C (no decrease in activity of recombinant enzymes up to) [Steadman 1999]; 37 °C (half-life of wild-type enzyme is 90 min, half-life of mutants P254F, P254S and P254D are approximately 50 min) [Fantz 2000]
Stability in Homo sapiens: enzyme is stabilized by addition of 20-120 mM dithiothreitol + bovine serum albumin [Lockshin 1979]; stable to protein denaturants and limited proteolysis [Lockshin 1979]; the wild type enzyme has an intracellular half-life of approximately 6 h after treatment with cycloheximide [Huang 2010]
Storage in Homo sapiens: -25°C enzyme retains activity for 3 months when stored in presence of thiols, without thiols enzyme loses all activity in 2 days [Lockshin 1979]; 4°C enzyme retains activity for 3 months when stored in presence of thiols, without thiols enzyme loses all activity in 2 days [Lockshin 1979]
Crystal structure in Homo sapiens: mutant P254S [Fantz 2000]; crystals grown by vapor diffusion method in hanging drop setup [Phan 2000]; hanging-drop vapour diffusion method [Lovelace 2007]; in complex with inhibitor 1,3-propanediphosphonic acid, to 2.5 A resolution [Lovelace 2007]; grown in low-salt conditions, 100 mM Tris, pH 9.0, 20 mM beta-mercaptoethanol, 3 mM KH2PO4, and 10-20% PEG 4K, by hanging drop diffusion at 4 °C [Gibson 2008]; wild-type and mutant R163K. Data show that all subunits of the mutant are in the active conformation, while wild-type crystallizes as the inactive conformer. Structure reveals differences in the environment of catalytic residue Cys195 [Gibson 2008]; molecular modeling of complex with inhibitor N-[4-[(2-amino-6-methyl-4-oxo-3,4-dihydrothieno[2,3-d]pyrimidin-5-yl)sulfanyl]benzoyl]-L-glutamic acid. The 6-methyl moiety of of the inhibitor makes important hydrophobic contacts with Trp109 and also serves to lock the 5-position side chain into favorable, low-energy conformations for thymidlyate synthase binding [Gangjee 2008b]; hanging drop vapor diffusion method, using 2.0 M ammonium sulfate, 0.1 M Tris, pH 8.5, and 20 mM beta-mercaptoethanol [Lovelace 2009]; V3L, V3F and V3Y mutant enzymes, hanging drop vapor diffusion method, using 100 mM Tris-base, pH 8.5, 20 mM 2-mercaptoethanol, 32-40% (w/v) ammonium sulfate and 16-24% (w/v) polyethylene glycol 4000 [Huang 2010]; apo-enzyme crystallized in the active form with sulfate ions [Deschamps 2017]; molecular docking of inhibitors [Amin 2019]; in-silico docking analysis of phytoconstituents from Crocus sativus, Curcuma longa, Cassia occidentalis and Moringa oleifera [Heble 2016]; ligand-free, binary and ternary complex structures with phosphate ions and dUMP [Chen 2017]; mutant K47A in complex with inhibitor CQLYQRSG [Tochowicz 2015]
Cloning in Homo sapiens: cDNAs from Thymitaq resistant clones, gene amplification with plasmid pET-17xb, expressed in Escherichia coli BL21(DE3) [Tong 1998]; mutant P254D cDNA cloned into SacII/XhoI sites of the HaMSV retroviral vector and transfected into the TS negative cell line RJK88.13 [Fantz 2000]; bacterial expression vector for overproduction in Escherichia coli [Phan 2000]; Escherichia coli NM522 cells used for cloning and library construction, Escherichia coli chi2913recA lacking TS used for expression by complementation [Phan 2000, Kawate 2002]; plasmid containing the mutation was transformed into the Escherichia coli TX61-(thyA-) bacterial strain that does not produce its own thymidylate synthase enzyme [Gibson 2008]; expressed in Escherichia coli strain K562 [Bielas 2009]; expressed in Escherichia coli strain TX61 [Lovelace 2009, Luo 2011]; expressed in Escherichia coli strain TX61- cells and in the RJK88.13 cell line (an enzyme-deficient derivative of V79 Chinese hamster lung cells) [Huang 2010]; expressed in Escherichia coli BL21 strain DE3pLysS [Cardinale 2010]; expression in Escherichia coli [Tochowicz 2015]
Purification in Homo sapiens: partially [Blakeley 1963]; recombinant enzyme [Voeller 1995, Kawate 2002]; Pro-254 mutant enzymes [Fantz 2000]; Blue-Sepharose column chromatography and Q-Sepharose column chromatography [Lovelace 2009]
Application in Homo sapiens: medicine (enzyme is believed to be the major site of the cytotoxic action of the cancer chemotherapeutic drug 5-fluorouracil, development of inhibitors as clinical useful drugs) [Loeble 1972, Danenberg 1977, Dolnick 1978, Lockshin 1979, Banerjee 1982, Radparvar 1988, Schiffer 1995, Voeller 1995, Spencer 1997, Tong 1998, Mahdavian 1999, Jarmula 2000, Phan 2000, Golos 2001, Kawate 2002]; medicine [Pattanakitsakul 1984, Zhang 1991, Livi 1994, So 1994, Hekmat-Nejad 1996]; medicine (human TS mutants have potential applications in gene therapy by protecting hematopoietic progenitors from TS inhibitor toxicity, drug-resistant variants can be used to decrease the myelosuppressive side effects of TS-directed anticancer agents or to select genetically modified cells in vivo, clincal trials introduce chemoprotecting genes into hematopoietic cells) [Tong 1998, Fantz 2000, Phan 2000]; medicine (inhibition of thymidylate synthase and DHFR enzymes has found clinical utility as antitumor, antimicrobial and antiprotozoal agents) [Gangjee 2008a]; medicine (inhibition of human thymidylate synthase leads to apoptosis of rapidly dividing cells such as cancer cells, human thymidylate synthase is a target in the chemotherapy of colorectal cancer and some other neoplasms) [Lovelace 2007]; medicine (Lovo 175X2 cells transfected with mutant tumor suppressor gene p53 are more resistant to 5-fluorouracil, nolatrexed, raltitrexed and pemetrexed in comparison with the wild-type p53 parental cells Lovo 92. Resistance is associated with an increase in thymidylate synthase protein expression and catalytic activity. Lovo li cells, characterized by functionally inactive p53, are 3-13fold more sensitive to nolatrexed, raltitrexed and pemetrexed, and have a lower thymidylate synthase mRNA, protein expression and catalytic activity than Lovo 92. Mutant p53 WiDr cells transfected with wt p53 are not significantly different from mutant p53 WiDr cells with respect to sensitivity to thymidylate synthase inhibitors or thymidylate synthase levels) [Giovannetti 2007]; medicine (pharmacological treatment of colorectal cancer) [Giovannetti 2007, Clamp 2008, Pillai 2008]; medicine (treatment of patients with advanced colorectal carcinoma with liposomal inhibitor OSI-7904L, in combination with oxaliplatin. At the highest dose level of OSI-7904L 9 mg/m2, oxaliplatin 130 mg/m2, one of nine patients experienced dose-limiting toxicity of grade 3 oral mucositis with cycle 1 and five further patients required dose reductions. The toxicity profile of stomatitis, diarrhea, nausea, fatigue, sensory neuropathy and skin rash was consistent with that expected for a thymidylate synthase inhibitor/oxaliplatin combination regimen. High interpatient variability with no detectable interaction between OSI-7904L and oxaliplatin) [Clamp 2008]

References:
[Blakeley 1963] Blakeley, R.L. The biosythesis of thymidylic acid. IV. Further studies on thymidylate synthetase (1963), J. Biol. Chem., 238, 2113-2118.
[Fridland 1971] Fridland, A.; Langenbach, R.J.; Heidelberger, C. Purification of thymidylate synthetase from Ehrlich ascites carcinoma cells (1971), J. Biol. Chem., 246, 7110-7114.
[Loeble 1972] Loeble, R.B.; Dunlap, R.B. Characterization of the subunits of thymidylate synthetase (1972), Biochem. Biophys. Res. Commun., 49, 1671-1677.
[Danenberg 1977] Danenberg, P.V. Thymidylate synthetase - a target enzyme in cancer chemotherapy (1977), Biochim. Biophys. Acta, 473, 73-92.
[Dolnick 1978] Dolnick, B.J.; Cheng, Y.C. Human thymidylate synthetase. II. Derivatives of pteroylmono- and -polyglutamates as substrates and inhibitors (1978), J. Biol. Chem., 253, 3563-3567.
[Lockshin 1979] Lockshin, A.; Moran, R.G.; Danenberg, P.V. Thymidylate synthetase purified to homogeneity from human leukemic cells (1979), Proc. Natl. Acad. Sci. USA, 76, 750-754.
[Rode 1979] Rode, W.; Scanlon, K.J.; Hynes, J.; Bertino, J.R. Purification of mammalian tumor (L1210) thymidylate synthetase by affinity chromatography on stable biospecific adsorbent. Stabilization of the enzyme with neutral detergents (1979), J. Biol. Chem., 254, 11538-11543.
[Bisson 1981] Bisson, L.F.; Thorner, J. Thymidylate synthetase from Saccharomyces cerevisiae. Purification and enzymic properties (1981), J. Biol. Chem., 256, 12456-12462.
[Banerjee 1982] Banerjee, C.K.; Bennett, L.L.; Brockman, R.W.; Sani, B.P.; Temple, C. A convenient procedure for purification of thymidylate synthase from L1210 cells (1982), Anal. Biochem., 121, 275-280.
[Pattanakitsakul 1984] Pattanakitsakul, S.N.; Ruenwongsa, P. Characterization of thymidylate synthetase and dihydrofolate reductase from Plasmodium berghei (1984), Int. J. Parasitol., 14, 513-520.
[Nakata 1987] Nakata, R.; Tsukamoto, I.; Miyoshi, M.; Kojo, S. Purification and characterization of thymidylate synthetase from rat regenerating liver (1987), Biochim. Biophys. Acta, 924, 297-302.
[Radparvar 1988] Radparvar, S.; Houghton, P.J.; Houghton, J.A. Characteristics of thymidylate synthase purified from a human colon adenocarcinoma (1988), Arch. Biochem. Biophys., 260, 342-350.
[Balinska 1991] Balinska, M.; Rhee, M.; Whiteley, J.M.; Priest, D.G.; Galivan, J. Inhibition of mammalian thymidylate synthase by 10-formyltetrahydropteroylpolyglutamate (1991), Arch. Biochem. Biophys., 284, 219-222.
[Zhang 1991] Zhang, H.; Cisneros, R.J.; Deng, W.; Zapf, J.W.; Johnson, L.F.; Dunlap, R.B. Purification and characterization of recombinant mouse thymidylate synthase (1991), Biochim. Biophys. Acta, 1077, 35-46.
[Livi 1994] Livi, L.L.; Edman, U.; Schneider, G.P.; Greene, P.J.; Santi, D.V. Cloning, expression and characterization of thymidylate synthase from Cryptococcus neoformans (1994), Gene, 150, 221-226.
[So 1994] So, N.N.C.; Wong, P.C.L.; Ko, R.C. Angiostrongylus cantonensis: Characterization of thymidylate synthetase (1994), Exp. Parasitol., 79, 526-535.
[Schiffer 1995] Schiffer, C.A.; Clifton, I.J.; Davisson, V.J.; Santi, D.V.; Stroud, R.M. Crystal structure of human thymidylate synthase: a structural mechanism for guiding substrates into the active site (1995), Biochemistry, 34, 16279-16287.
[Voeller 1995] Voeller, D.M.; Changchien, L.M.; Maley, G.F.; Maley, F.; Takechi, T.; Turner, R.E.; Montfort, W.R.; Allegra, C.J.; Chu, E. Characterization of a specific interaction between Escherichia coli thymidylate synthase and Escherichia coli thymidylate synthase mRNA (1995), Nucleic Acids Res., 23, 869-875.
[Hekmat-Nejad 1996] Hekmat-Nejad, M.; Rathod, P.K. Kinetics of Plasmodium flaciparum thymidylate synthase: interactions with high-affinity metabolites of 5-fluoroorotate and D1694 (1996), Antimicrob. Agents Chemother., 40, 1628-1632.
[Spencer 1997] Spencer, H.T.; Villafranca, J.E.; Appleman, J.R. Kinetic scheme for thymidylate synthase from Escherichia coli: determination from measurements of ligand binding, primary and secondary isotope effects, and pre-steady-state catalysis (1997), Biochemistry, 36, 4212-4222.
[Tong 1998] Tong, Y.; Liu-Chen, X.; Ercikan-Abali, E.A.; Capiaux, G.M.; Zhao, S.C.; Banerjee, D.; Bertino, J.R. Isolation and characterization of Thymitaq (AG337) and 5-fluoro-2-deoxyuridylate-resistant mutants of human thymidylate synthase from ethyl methanesulfonate-exposed human sarcoma HT1080 cells (1998), J. Biol. Chem., 273, 11611-11618.
[Mahdavian 1999] Mahdavian, E.; Spencer, H.T.; Dunlap, R.B. Kinetic studies on drug-resistant variants of Escherichia coli thymidylate sythase: Functional effects of amino acid sunstitutions at residue 4 (1999), Arch. Biochem. Biophys., 368, 257-264.
[Steadman 1999] Steadman, D.J.; Spencer, H.T.; Dunlap, R.B.; Berger, S.H. Substitution at residue 214 of human thymidylate synthase alters nucleotide binding and isomerization of ligand-protein complexes (1999), Biochemistry, 38, 5582-5587.
[Fantz 2000] Fantz, C.; Shaw, D.; Jennings, W.; Forsthoefel, A.; Kitchens, M.; Phan, J.; Minor, W.; Lebioda, L.; Berger, F.G.; Spencer, H.T. Drug-resistant variants of Escherichia coli thymidylate synthase: effects of substitutions at Pro-254 (2000), Mol. Pharmacol., 57, 359-366.
[Jarmula 2000] Jarmula, A.; Les, A.; Rode, W. Different activities of 5-hydroxy-dUMP and 5-hydroxymethyl-dUMP in thymidylate synthase-catalyzed reaction in view of molecular modeling and structural studies (2000), Bioorg. Chem., 28, 156-162.
[Phan 2000] Phan, J.; Mahdavian, E.; Nivens, M.C.; Minor, W.; Berger, S.; Spencer, H.T.; Dunlap, R.B.; Lebioda, L. Catalytic cysteine of thymidylate synthase is activated upon substrate binding (2000), Biochemistry, 39, 6969-6978.
[Golos 2001] Golos, B.; Dzik, J.M.; Kazimierczuk, Z.; Ciesla, J.; Zielinski, Z.; Jankowska, J.; Kraszewski, A.; Stawinski, J.; Rode, W.; Shugar, D. Interaction of thymidylate synthase with the 5'-thiophosphates, 5'-dithiophosphates, 5'-H-phosphonates and 5'-S-thiosulfates of 2'-deoxyuridine, thymidine and 5-fluoro-2'-deoxyuridine (2001), Biol. Chem., 382, 1439-1445.
[Kawate 2002] Kawate, H.; Landis, D.M.; Loeb, L.A. Distribution of mutations in human thymidylate synthase yielding resistance to 5-fluorodeoxyuridine (2002), J. Biol. Chem., 277, 36304-36311.
[Gangjee 2008a] Gangjee, A.; Li, W.; Yang, J.; Kisliuk, R.L. Design, synthesis, and biological evaluation of classical and nonclassical 2-amino-4-oxo-5-substituted-6-methylpyrrolo[3,2-d]pyrimidines as dual thymidylate synthase and dihydrofolate reductase inhibitors (2008), J. Med. Chem., 51, 68-76.
[Lovelace 2007] Lovelace, L.L.; Gibson, L.M.; Lebioda, L. Cooperative inhibition of human thymidylate synthase by mixtures of active site binding and allosteric inhibitors (2007), Biochemistry, 46, 2823-2830.
[Gibson 2008] Gibson, L.M.; Lovelace, L.L.; Lebioda, L. The R163K mutant of human thymidylate synthase is stabilized in an active conformation: structural asymmetry and reactivity of cysteine 195 (2008), Biochemistry, 47, 4636-4643.
[Giovannetti 2007] Giovannetti, E.; Backus, H.H.; Wouters, D.; Ferreira, C.G.; van Houten, V.M.; Brakenhoff, R.H.; Poupon, M.F.; Azzarello, A.; Pinedo, H.M.; Peters, G.J. Changes in the status of p53 affect drug sensitivity to thymidylate synthase (TS) inhibitors by altering TS levels (2007), Br. J. Cancer, 96, 769-775.
[Clamp 2008] Clamp, A.R.; Schoeffski, P.; Valle, J.W.; Wilson, R.H.; Marreaud, S.; Govaerts, A.S.; Debois, M.; Lacombe, D.; Twelves, C.; Chick, J.; Jayson, G.C.; Jayson, G.C. A phase I and pharmacokinetic study of OSI-7904L, a liposomal thymidylate synthase inhibitor in combination with oxaliplatin in patients with advanced colorectal cancer (2008), Cancer Chemother. Pharmacol., 61, 579-585.
[Pillai 2008] Pillai, R.G.; Forster, M.; Perumal, M.; Mitchell, F.; Leyton, J.; Aibgirhio, F.I.; Golovko, O.; Jackman, A.L.; Aboagye, E.O. Imaging pharmacodynamics of the alpha-folate receptor-targeted thymidylate synthase inhibitor BGC 945 (2008), Cancer Res., 68, 3827-3834.
[Luo 2008] Luo, Y.; Walla, M.; Wyatt, M.D. Uracil incorporation into genomic DNA does not predict toxicity caused by chemotherapeutic inhibition of thymidylate synthase (2008), DNA Repair, 7, 162-169.
[Waldman 2008] Waldman, B.C.; Wang, Y.; Kilaru, K.; Yang, Z.; Bhasin, A.; Wyatt, M.D.; Waldman, A.S. Induction of intrachromosomal homologous recombination in human cells by raltitrexed, an inhibitor of thymidylate synthase (2008), DNA Repair, 7, 1624-1635.
[Nief 2007] Nief, N.; Le Morvan, V.; Robert, J. Involvement of gene polymorphisms of thymidylate synthase in gene expression, protein activity and anticancer drug cytotoxicity using the NCI-60 panel (2007), Eur. J. Cancer, 43, 955-962.
[Jason 2007] Jason, T.L.; Berg, R.W.; Vincent, M.D.; Koropatnick, J. Antisense targeting of thymidylate synthase (TS) mRNA increases TS gene transcription and TS protein: effects on human tumor cell sensitivity to TS enzyme-inhibiting drugs (2007), Gene Expr., 13, 227-239.
[Curtin 2007] Curtin, K.; Ulrich, C.M.; Samowitz, W.S.; Bigler, J.; Caan, B.; Potter, J.D.; Slattery, M.L. Thymidylate synthase polymorphisms and colon cancer: associations with tumor stage, tumor characteristics and survival (2007), Int. J. Cancer, 120, 2226-2232.
[Gangjee 2008b] Gangjee, A.; Qiu, Y.; Li, W.; Kisliuk, R.L. Potent dual thymidylate synthase and dihydrofolate reductase inhibitors: classical and nonclassical 2-amino-4-oxo-5-arylthio-substituted-6-methylthieno[2,3-d]pyrimidine antifolates (2008), J. Med. Chem., 51, 5789-5797.
[Okabe 2008] Okabe, T.; Okamoto, I.; Tsukioka, S.; Uchida, J.; Iwasa, T.; Yoshida, T.; Hatashita, E.; Yamada, Y.; Satoh, T.; Tamura, K.; Fukuoka, M.; Nakagawa, K. Synergistic antitumor effect of S-1 and the epidermal growth factor receptor inhibitor gefitinib in non-small cell lung cancer cell lines: role of gefitinib-induced down-regulation of thymidylate synthase (2008), Mol. Cancer Ther., 7, 599-606.
[Codacci-Pisanelli 2008] Codacci-Pisanelli, G.; Noordhuis, P.; van der Wilt, C.L.; Peters, G.J. Selective protection by uridine of growth inhibition by 5-fluorouracil (5FU) mediated by 5FU incorporation into RNA, but not the thymidylate synthase mediated growth inhibition by 5FU-leucovorin (2008), Nucleosides Nucleotides Nucleic Acids, 27, 733-739.
[Giovannetti 2008] Giovannetti, E.; Backus, H.H.; Wouters, D.; Peters, G.J. Functional inactivity and mutations of p53 differentially affect sensitivity to 5-fluorouracil and antifolate inhibitors of thymidylate synthase (TS) by altering TS levels in colorectal cancer cells (2008), Nucleosides Nucleotides Nucleic Acids, 27, 740-745.
[Giudice 2007] Giudice, S.; Benassi, L.; Bertazzoni, G.; Costi, M.P.; Gelain, A.; Venturelli, A.; Bernardi, C.; Gualdi, G.; Coppi, A.; Rossi, T.; Giannetti, A.; Magnoni, C. New thymidylate synthase inhibitors induce apoptosis in melanoma cell lines (2007), Toxicol. in Vitro, 21, 240-248.
[McGuire 2009] McGuire, J.J.; Haile, W.H. Metabolism-blocked antifolates as potential anti-rheumatoid arthritis agents: 4-amino-4-deoxy-5,8,10-trideazapteroyl-D,L-4-methyleneglutamic acid (CH-1504) and its analogs (2009), Biochem. Pharmacol., 77, 1161-1172.
[Showalter 2008] Showalter, S.L.; Showalter, T.N.; Witkiewicz, A.; Havens, R.; Kennedy, E.P.; Hucl, T.; Kern, S.E.; Yeo, C.J.; Brody, J.R. Evaluating the drug-target relationship between thymidylate synthase expression and tumor response to 5-fluorouracil. Is it time to move forward? (2008), Cancer Biol. Ther., 7, 986-994.
[Monica 2009] Monica, V.; Scagliotti, G.V.; Ceppi, P.; Righi, L.; Cambieri, A.; Lo Iacono, M.; Saviozzi, S.; Volante, M.; Novello, S.; Papotti, M. Differential thymidylate synthase expression in different variants of large-cell carcinoma of the lung (2009), Clin. Cancer Res., 15, 7547-7552.
[Jason 2008] Jason, T.L.; Figueredo, R.; Ferguson, P.J.; Vincent, M.D.; Berg, R.W.; Koropatnick, J. ODN 491, a novel antisense oligodeoxynucleotide that targets thymidylate synthase, exerts cell-specific effects in human tumor cell lines (2008), DNA Cell Biol., 27, 229-240.
[Bielas 2009] Bielas, J.H.; Schmitt, M.W.; Icreverzi, A.; Ericson, N.G.; Loeb, L.A. Molecularly evolved thymidylate synthase inhibits 5-fluorodeoxyuridine toxicity in human hematopoietic cells (2009), Hum. Gene Ther., 20, 1703-1707.
[Leclerc 2010] Leclerc, G.J.; Mou, C.; Leclerc, G.M.; Mian, A.M.; Barredo, J.C. Histone deacetylase inhibitors induce FPGS mRNA expression and intracellular accumulation of long-chain methotrexate polyglutamates in childhood acute lymphoblastic leukemia: implications for combination therapy (2010), Leukemia, 24, 552-562.
[Lovelace 2009] Lovelace, L.L.; Johnson, S.R.; Gibson, L.M.; Bell, B.J.; Berger, S.H.; Lebioda, L. Variants of human thymidylate synthase with loop 181-197 stabilized in the inactive conformation (2009), Protein Sci., 18, 1628-1636.
[Huang 2010] Huang, X.; Gibson, L.M.; Bell, B.J.; Lovelace, L.L.; Pena, M.M.; Berger, F.G.; Berger, S.H.; Lebioda, L. Replacement of Val3 in human thymidylate synthase affects its kinetic properties and intracellular stability (2010), Biochemistry, 49, 2475-2482.
[Jarmula 2010] Jarmula, A.; Fraczyk, T.; Cieplak, P.; Rode, W. Mechanism of influence of phosphorylation on serine 124 on a decrease of catalytic activity of human thymidylate synthase (2010), Bioorg. Med. Chem., 18, 3361-3370.
[Wang 2010] Wang, Z.; Kohen, A. Thymidylate synthase catalyzed H-transfers: two chapters in one tale (2010), J. Am. Chem. Soc., 132, 9820-9825.
[Cardinale 2010] Cardinale, D.; Salo-Ahen, O.; Guaitoli, G.; Ferrari, S.; Venturelli, A.; Franchini, S.; Battini, R.; Ponterini, G.; Wade, R.; Costi, M. Design and characterization of a mutation outside the active site of human thymidylate synthase that affects ligand binding (2010), Protein Eng., 23, 81-89.
[Luo 2011] Luo, B.; Repalli, J.; Yousef, A.M.; Johnson, S.R.; Lebioda, L.; Berger, S.H. Human thymidylate synthase with loop 181-197 stabilized in an inactive conformation: ligand interactions, phosphorylation, and inhibition profiles (2011), Protein Sci., 20, 87-94.
[Cannazza 2014] Cannazza, G.; Cazzato, A.S.; Marraccini, C.; Pavesi, G.; Pirondi, S.; Guerrini, R.; Pela, M.; Frassineti, C.; Ferrari, S.; Marverti, G.; Ponterini, G.; Costi, M.P. Internalization and stability of a thymidylate synthase peptide inhibitor in ovarian cancer cells (2014), J. Med. Chem., 57, 10551-10556.
[Wang 2016] Wang, N.; McCammon, J.A. Substrate channeling between the human dihydrofolate reductase and thymidylate synthase (2016), Protein Sci., 25, 79-86 .
[Deschamps 2017] Deschamps, P.; Rety, S.; Bareille, J.; Leulliot, N. Crystal structure of the active form of native human thymidylate synthase in the absence of bound substrates (2017), Acta Crystallogr. Sect. F, 73, 336-341 .
[Amin 2019] Amin, L.H.T.; Shawer, T.Z.; El-Naggar, A.M.; El-Sehrawi, H.M.A. Design, synthesis, anticancer evaluation and docking studies of new pyrimidine derivatives as potent thymidylate synthase inhibitors (2019), Bioorg. Chem., 91, 103159 .
[Li 2018] Li, X.Y.; Liang, J.W.; Mohamed O, K.; Zhang, T.J.; Lu, G.Q.; Meng, F.H. Design, synthesis and biological evaluation of N-phenyl-(2,4-dihydroxypyrimidine-5-sulfonamido)benzoyl hydrazide derivatives as thymidylate synthase (TS) inhibitors and as potential antitumor drugs (2018), Eur. J. Med. Chem., 154, 267-279 .
[Lu 2019] Lu, G.Q.; Li, X.Y.; Mohamed O, K.; Wang, D.; Meng, F.H. Design, synthesis and biological evaluation of novel uracil derivatives bearing 1, 2, 3-triazole moiety as thymidylate synthase (TS) inhibitors and as potential antitumor drugs (2019), Eur. J. Med. Chem., 171, 282-296 .
[Heble 2016] Heble, N.; Mavillapalli, R.; Selvaraj, R.; Jeyabalan, S. Molecular docking studies of phytoconstituents identified in Crocus sativus, Curcuma longa, Cassia occidentalis and Moringa oleifera on thymidylate synthase - An enzyme target for anti-cancer activity (2016), J. Appl. Pharm. Sci., 6, 131-135 .
[Chen 2017] Chen, D.; Jansson, A.; Sim, D.; Larsson, A.; Nordlund, P. Structural analyses of human thymidylate synthase reveal a site that may control conformational switching between active and inactive states (2017), J. Biol. Chem., 292, 13449-13458 .
[Antosiewicz 2017] Antosiewicz, A.; Jarmula, A.; Przybylska, D.; Mosieniak, G.; Szczepanowska, J.; Kowalkowska, A.; Rode, W.; Ciesla, J. Human dihydrofolate reductase and thymidylate synthase form a complex in vitro and co-localize in normal and cancer cells (2017), J. Biomol. Struct. Dyn., 35, 1474-1490 .
[Tochowicz 2015] Tochowicz, A.; Santucci, M.; Saxena, P.; Guaitoli, G.; Trande, M.; Finer-Moore, J.; Stroud, R.; Costi, M. Alanine mutants of the interface residues of human thymidylate synthase decode key features of the binding mode of allosteric anticancer peptides (2015), J. Med. Chem., 58, 1012-1018 .